Organism: Arabidopsis thaliana
Source: PlantGSEA

Genes (119):
3xHMG-box2, ACC1, ADS1, AKR4C8, ALDH7B4, ANNAT3, ARCK1, AT1G07870, AT1G10585, AT1G13340, AT1G13990, AT1G18980, AT1G22440, AT1G26930, AT1G30640, AT1G62660, AT1G63840, AT1G66880, AT1G72240, AT2G30550, AT2G31990, AT2G35380, AT2G38740, AT2G39980, AT2G41380,
AT2G43670, AT2G47630, AT3G04000, AT3G04010, AT3G07720, AT3G26460, AT3G27210, AT3G28530, AT3G28580, AT3G47480, AT3G51440, AT3G53400, AT3G54390, AT3G57700, AT3G60420, AT4G00700, AT4G16190, AT4G23880, AT4G24480, AT4G30460, AT4G30490, AT4G34480, AT5G02420, AT5G10760, AT5G13200,
AT5G18470, AT5G19875, AT5G37540, AT5G38020, AT5G38710, AT5G39670, AT5G42050, AT5G45840, AT5G47070, AT5G52760, AT5G55400, AT5G60630, AtCDC48B, BR6OX2, CAD5, CASP5, CIPK12, CK1, CML41, CNGC11, CNGC3, CRK37, CRL1, CSLG2, CYP79B2,
CYP81D8, CYP81F4, DOX1, EMB2744, FLS3, GLY3, GP ALPHA 1, GT72B1, HAB2, HB-1, HHP2, HSF4, HSFA8, HSP70, ILL5, LECRKA4.1, MLP329, MPK11, MPK4, MSL6, NAC036, NDA2, NUDT11, ORP4C, PAD3,
PMZ, PNP-A, PRP1, RAP, RD22, RING1, RPS2, SIP4, SOBIR1, SQE6, SULTR1;2, TI1, UCP5, UGT75B1, UMAMIT33, WRKY11, WRKY53, WRKY8, ZF2

Gene set: XIN_ABA-ROP10-1_NOT-WT_UP
Induced by ABA in rop10-1but not in wild-type (Ws) (Table S 6 PubmedID:16258012)
Collection: Literature
